# phoP regulon

Organism: Pseudomonas aeruginosa PAO1
Source: Abasy Atlas

Activated targets (11):
- phoQ (PA1180), two-component sensor PhoQ: strong evidence
- PA3559, nucleotide sugar dehydrogenase: strong evidence
- oprH (PA1178), PhoP/Q and low Mg2+ inducible outer membrane protein H1: strong evidence
- phoP (PA1179), two-component response regulator PhoP: strong evidence
- arnT (PA3556), 4-amino-4-deoxy-L-arabinose transferase: strong evidence
- arnC (PA3553), protein ArnC: strong evidence
- arnB (PA3552), UDP-4-amino-4-deoxy-L-arabinose--oxoglutarate aminotransferase: strong evidence
- arnA (PA3554), bifunctional UDP-glucuronic acid decarboxylase/UDP-4-amino-4-deoxy-L-arabinose formyltransferase: strong evidence
- arnF (PA3558), hypothetical protein: strong evidence
- arnE (PA3557), protein ArnE: strong evidence
- arnD (PA3555), protein ArnD: strong evidence

Regulator gene: PA1179, two-component response regulator PhoP
